Grin1: innate immunity interactions
Curated in InnateDB. Organism: Mus musculus.

- Grin1 interacts with Fbxo2 (physical association). coimmunoprecipitation, brain, PMID 17494702